SMN1
Type: protein
Organism: Homo sapiens
Identifier: Q16637
Protein name: Survival motor neuron protein

Curated causal relations that act on it:
1. USP9X (Ubiquitin carboxyl-terminal hydrolase 9X) stabilizes SMN1 by deubiquitination.
  Evidence (PMID 23112048; Homo sapiens, HEK-293 cell): Ubiquitin-specific Protease 9x Deubiquitinates and Stabilizes the Spinal Muscular Atrophy Protein-Survival Motor Neuron
2. PKA (protein family: PRKACA, PRKACG, PRKACB) stabilizes SMN1 by phosphorylation.
  Evidence (PMID 19103745; Homo sapiens, HEK-293 cell): PKA increases SMN complex formation and SMN stability. As expected, SMN was phosphorylated by PKA (Fig. (Fig.6D).6D).
3. FUS (RNA-binding protein FUS) up-regulates the activity of SMN1 by relocalization.
  Evidence (PMID 23022481; Homo sapiens, HeLa cell): Here, we report that FUS associates with the SMN complex, mediated by U1 snRNP and by direct interactions between FUS and SMN. The FUS IP and pulldown revealed that FUS also associates with components of the SMN complex, including SMN and Gemins 4 and 6  Remarkably, the number of SMN-stained nuclear bodies was dramatically reduced in the FUS knockdown cells
4. MIB1 (E3 ubiquitin-protein ligase MIB1) destabilizes SMN1 by polyubiquitination.
  Evidence (PMID 23615451; Homo sapiens, HEK-293 cell): In this study, we show that the E3 ubiquitin ligase, mind bomb 1 (Mib1), interacts with and ubiquitinates SMN and facilitates its degradation. Knocking down Mib1 levels increases SMN protein levels in cultured cells.
5. MIB1 (E3 ubiquitin-protein ligase MIB1) destabilizes SMN1 by ubiquitination.
  Evidence (PMID 23615451; Homo sapiens): The E3 ubiquitin ligase mind bomb 1 ubiquitinates and promotes the degradation of survival of motor neuron protein